Automatic matches of the figure's words to Drosophila melanogaster gene names (unchecked): esg, ec, eb

Caption: Notch, Esg and Pdm1 are part of a transcriptional network with negative feedback that controls stem cell identity and differentiation in the adult midgut. Esg acts in the ISC to repress expression of differentiation genes such as Pdm1 and maintains expression of stem cell-associated genes such as Egfr and miranda. Simultaneously, growth factors such as Upd cytokines and EGFR ligands from ECs control ISC mitosis and Jak/STAT and EGFR pathway activity in both ISC and EB. The combined activity of the Notch and Jak/STAT pathways is required for differentiation gene expression to initiate in the EB. This results in the downregulation of Esg upon differentiation, through the action of specific differentiation genes such as Pdm1 (in ECs). Under “quiescent” conditions (top), growth factor activity is low and differentiation does not occur. When EC stress requires regeneration (bottom), high Jak/STAT and EGFR pathway activity promotes ISC mitosis, and EB differentiation is promoted through the combinatorial action of Delta-Notch and Jak/STAT signaling. Only after the differentiation factor Pdm1 is activated, Esg is finally repressed.
Paper: Escargot maintains stemness and suppresses differentiation in Drosophila intestinal stem cells. Jerome Korzelius, et al. EMBO J. 2014 Dec 17;33(24):2967-2982. PMC4282643, F8
Pathway figure: Transcriptional network with Notch, Esg and Pdm1
